CTCF-PARP1-HIS-KPNA-LMNA-TOP complex
Homo sapiens, CORUM

Nucleophosmin is the most prominent binding partner of CTCF.

Synonyms: CTCF-nucleophosmin-PARP-HIS-KPNA-LMNA-TOP complex
Functions: chromatin binding; nucleus; chromatin remodeling; regulation of DNA-templated transcription
Cell line: HeLa cells
Purification: affinity chromatography technology; anti bait coimmunoprecipitation; cosedimentation through density gradient
Reference: PMID 14759373

Subunits (9):
- CTCF (CCCTC-binding factor): Transcriptional repressor CTCF
- H2AC18 (H2A clustered histone 18): Histone H2A type 2-A
- H2AZ1 (H2A.Z variant histone 1): Histone H2A.Z
- KPNA1 (karyopherin subunit alpha 1): Importin subunit alpha-5
- KPNA3 (karyopherin subunit alpha 3): Importin subunit alpha-4
- LMNA (lamin A/C): Prelamin-A/C
- NPM1 (nucleophosmin 1): Nucleophosmin
- PARP1 (poly(ADP-ribose) polymerase 1): Poly [ADP-ribose] polymerase 1
- TOP2A (DNA topoisomerase II alpha): DNA topoisomerase 2-alpha
